MNXR197762: phosphoethanolamine N-methyltransferase

Reaction: S-adenosyl-L-homocysteine (MNXM1102167) + H(+) (MNXM1) + phosphatidyl-N,N-dimethylethanolamine (MNXM739987) = (S)-S-adenosyl-L-methionine (MNXM1363766) + phosphatidyl-N-methylethanolamine (MNXM741386)
Mass and charge balanced.
Compounds:
- S-adenosyl-L-homocysteine (MNXM1102167; chebi:57856), C14H20N6O5S, charge 0, SMILES NC1=NC=NC2=C1N=CN2[C@@H]1O[C@H](CSCC[C@H]([NH3+])C(=O)[O-])[C@@H](O)[C@H]1O
- H(+) (MNXM1; mnx:PROTON), H, charge 1, SMILES [H+]
- phosphatidyl-N,N-dimethylethanolamine (MNXM739987; chebi:17152), C9H16NO8P*2, charge 0, SMILES [*]C(=O)OCC(COP(=O)(O)OCCN(C)C)OC([*])=O
- (S)-S-adenosyl-L-methionine (MNXM1363766; chebi:142094), C15H23N6O5S, charge 1, SMILES C[S@@+](CC[C@H]([NH3+])C(=O)[O-])C[C@H]1O[C@@H](N2C=NC3=C2N=CN=C3N)[C@H](O)[C@@H]1O
- phosphatidyl-N-methylethanolamine (MNXM741386; chebi:15958), C8H14NO8P*2, charge 0, SMILES [*]C(=O)OCC(COP(=O)(O)OCCNC)OC([*])=O
EC numbers: 2.1.1.103 (phosphoethanolamine N-methyltransferase); 2.1.1.71 (phosphatidyl-N-methylethanolamine N-methyltransferase)

The same reaction in each source database:
- SABIO-RK 3222: S-Adenosyl-L-methionine + Phosphatidyl-N-methylethanolamine = S-Adenosyl-L-homocysteine + Phosphatidyl-N-dimethylethanolamine
